Rdh14: innate immunity interactions
Curated in InnateDB. Organism: Mus musculus.

Complex of 45 interactors (physical association; Oasl1 dna, Irf7 dna, Fgl2 dna, Ccl5 dna, Edil3 dna, Hist1h2bb dna, Il10 dna, Rsad2 dna, Ccrn4l dna, Mx1 dna, Cd72 dna, Ifih1 dna, Cmpk2 dna, Zfp583 dna, Cbr2 dna, Oas3 dna, Mx2 dna, Gpr85 dna, Ifi27l2a dna, Bank1 dna, Olfr1230 dna, Oasl2 dna, Il27 dna, Stard6 dna, Ddx60 dna, Ddhd1 dna, Nusap1 dna, Nt5c3 dna, Rtp4 dna, Mrto4 dna, Cenpw dna, Htr2a dna, Siglec1 dna, Fbxo39 dna, Rad51 dna, Usp18 dna, Cdkn2c dna, Rdh14 dna, Plk1 dna, Ddx58 dna, Gm5129 dna, Dhx58 dna). chromatin immunoprecipitation assay, macrophage, bone marrow, PMID 22982991